Operon: uidABC
Species: Escherichia coli K-12 MG1655
Database: RegulonDB 14.5
Location: 1691586-1696071, reverse strand
Promoter sequences: the transcription start is the capital letter

Genes in order:
1. uidA (b1617): β-glucuronidase
2. uidB (b1616): glucuronide:H+ symporter
3. uidC (b1615): outer membrane porin family protein UidC

Transcription units:
- uidA, uidB, uidC, from promoter uidAp, start -81 from uidA, sequence gttttttgatcgcggtgtcagttctttttatttccatttctcttccatgggtttctcacaGataactgtgtgcaacacaga; activated by CRP-cyclic-AMP; repressed by UxuR, UidR. Unrated evidence, PMID 6276362, 9278503.
